Transfer of a cytidylyl group: reactions of human microbiome metabolites

Source: MiMeDB, the Microbial Metabolites Database

Reactions (main precursor => main product)
Cytidine triphosphate => CDP-DG(19:iso/10:0); enzyme: Phosphatidate cytidylyltransferase; found in 1 microbe, among them Escherichia coli; source PathBank
Cytidine triphosphate => CDP-DG(19:iso/12:0(3-OH)); enzyme: Phosphatidate cytidylyltransferase; found in 1 microbe, among them Escherichia coli; source PathBank
Cytidine triphosphate => CDP-DG(19:iso/12:0); enzyme: Phosphatidate cytidylyltransferase; found in 1 microbe, among them Escherichia coli; source PathBank
Cytidine triphosphate => CDP-DG(19:iso/14:0(3-OH)); enzyme: Phosphatidate cytidylyltransferase; found in 1 microbe, among them Escherichia coli; source PathBank
Cytidine triphosphate => CDP-DG(19:iso/14:0); enzyme: Phosphatidate cytidylyltransferase; found in 1 microbe, among them Escherichia coli; source PathBank
Cytidine triphosphate => CDP-DG(19:iso/19:iso); enzyme: Phosphatidate cytidylyltransferase; found in 1 microbe, among them Escherichia coli; source PathBank
Cytidine triphosphate => CDP-DG(15:0cyclo/15:0cyclo); enzyme: Phosphatidate cytidylyltransferase; found in 1 microbe, among them Escherichia coli; source PathBank
Cytidine triphosphate => CDP-DG(14:0/15:0cyclo); enzyme: Phosphatidate cytidylyltransferase; found in 1 microbe, among them Escherichia coli; source PathBank
Cytidine triphosphate => CDP-DG(15:0cyclo/14:0); enzyme: Phosphatidate cytidylyltransferase; found in 1 microbe, among them Escherichia coli; source PathBank
Cytidine triphosphate => CDP-DG(15:0cyclo/16:0); enzyme: Phosphatidate cytidylyltransferase; found in 1 microbe, among them Escherichia coli; source PathBank
Cytidine triphosphate => CDP-DG(18:1(9Z)/19:0cycv8c); enzyme: Phosphatidate cytidylyltransferase; found in 1 microbe, among them Escherichia coli; source PathBank
Cytidine triphosphate => CDP-DG(16:0/15:0cyclo); enzyme: Phosphatidate cytidylyltransferase; found in 1 microbe, among them Escherichia coli; source PathBank
Cytidine triphosphate => CDP-DG(19:0cycv8c/16:0); enzyme: Phosphatidate cytidylyltransferase; found in 1 microbe, among them Escherichia coli; source PathBank
Cytidine triphosphate => CDP-DG(16:0/19:0cycv8c); enzyme: Phosphatidate cytidylyltransferase; found in 1 microbe, among them Escherichia coli; source PathBank
Cytidine triphosphate => CDP-DG(19:0cycv8c/18:1(9Z)); enzyme: Phosphatidate cytidylyltransferase; found in 1 microbe, among them Escherichia coli; source PathBank
Cytidine triphosphate => CDP-DG(19:0cycv8c/19:0cycv8c); enzyme: Phosphatidate cytidylyltransferase; found in 1 microbe, among them Escherichia coli; source PathBank
Cytidine triphosphate => CDP-DG(10:0/17:0cycw7c); enzyme: Phosphatidate cytidylyltransferase; found in 1 microbe, among them Escherichia coli; source PathBank
Cytidine triphosphate => CDP-DG(12:0(3-OH)/12:0(3-OH)); enzyme: Phosphatidate cytidylyltransferase; found in 1 microbe, among them Escherichia coli; source PathBank
Cytidine triphosphate => CDP-DG(12:0(3-OH)/12:0); enzyme: Phosphatidate cytidylyltransferase; found in 1 microbe, among them Escherichia coli; source PathBank
Cytidine triphosphate => CDP-DG(12:0/12:0(3-OH)); enzyme: Phosphatidate cytidylyltransferase; found in 1 microbe, among them Escherichia coli; source PathBank
Cytidine triphosphate => CDP-DG(12:0/17:0cycw7c); enzyme: Phosphatidate cytidylyltransferase; found in 1 microbe, among them Escherichia coli; source PathBank
Cytidine triphosphate => CDP-DG(14:0(3-OH)/14:0(3-OH)); enzyme: Phosphatidate cytidylyltransferase; found in 1 microbe, among them Escherichia coli; source PathBank
Cytidine triphosphate => CDP-DG(14:0(3-OH)/14:0); enzyme: Phosphatidate cytidylyltransferase; found in 1 microbe, among them Escherichia coli; source PathBank
Cytidine triphosphate => CDP-DG(14:0(3-OH)/16:0); enzyme: Phosphatidate cytidylyltransferase; found in 1 microbe, among them Escherichia coli; source PathBank
Cytidine triphosphate => CDP-DG(14:0/14:0(3-OH)); enzyme: Phosphatidate cytidylyltransferase; found in 1 microbe, among them Escherichia coli; source PathBank
Cytidine triphosphate => CDP-DG(15:0/14:0(3-OH)); enzyme: Phosphatidate cytidylyltransferase; found in 1 microbe, among them Escherichia coli; source PathBank
Cytidine triphosphate => CDP-DG(17:0cycw7c/10:0); enzyme: Phosphatidate cytidylyltransferase; found in 1 microbe, among them Escherichia coli; source PathBank
Cytidine triphosphate => CDP-DG(17:0cycw7c/12:0); enzyme: Phosphatidate cytidylyltransferase; found in 1 microbe, among them Escherichia coli; source PathBank
Cytidine triphosphate => CDP-DG(19:0cycw8c/10:0); enzyme: Phosphatidate cytidylyltransferase; found in 1 microbe, among them Escherichia coli; source PathBank
Cytidine triphosphate => CDP-DG(i-19:0/17:0cycw7); enzyme: Phosphatidate cytidylyltransferase; found in 1 microbe; source PathBank
Cytidine triphosphate => CDP-DG(i-19:0/19:0cycw7); enzyme: Phosphatidate cytidylyltransferase; found in 1 microbe, among them Escherichia coli; source PathBank
Cytidine triphosphate => diphosphate; enzyme: N-acylneuraminate cytidylyltransferase; found in 7 microbes, among them Neisseria meningitidis, Streptococcus agalactiae, Escherichia coli, Haemophilus influenzae; source RHEA
Cytidine triphosphate => diphosphate; enzyme: Phosphatidate cytidylyltransferase; found in 44 microbes, among them Helicobacter pylori, Bacillus subtilis, Aquifex aeolicus, Chlamydia trachomatis, Escherichia coli, Shigella flexneri, Brucella abortus, Haemophilus influenzae, Mycobacterium bovis, Synechocystis sp. PCC 6803, Mycoplasma pneumoniae, Mycobacterium tuberculosis, Rickettsia bellii, Mycoplasma genitalium, Staphylococcus saprophyticus, Staphylococcus haemolyticus, Rickettsia felis, Pseudomonas aeruginosa, Staphylococcus aureus, Staphylococcus epidermidis, Rickettsia typhi, Brucella suis, Brucella melitensis, Rickettsia conorii, Mycobacterium leprae, Chlamydia muridarum, Thermotoga maritima, Chlamydia pneumoniae, Rickettsia prowazekii, Schizosaccharomyces pombe, Saccharomyces cerevisiae, Encephalitozoon cuniculi; source RHEA
Cytidine triphosphate => diphosphate; enzyme: Phosphatidate cytidylyltransferase, mitochondrial; found in 2 microbes, among them Schizosaccharomyces pombe, Saccharomyces cerevisiae; source RHEA
Cytidine triphosphate => diphosphate; enzyme: Probable glucose-1-phosphate cytidylyltransferase; found in 3 microbes, among them Bacillus subtilis, Salmonella enterica; source RHEA